CDH3 (Homo sapiens): relations recorded in Comparative Toxicogenomics Database
Pathway Commons computed the links between genes from records about chemicals. Many just mean that two genes share a chemical or a treatment in the cited papers.

CDH3 has its expression controlled by BRAF; NOG [PMID 27188386].
CDH3 is affected by 1-nitropyrene [PMID 19041380]; 4,4'-sulfonyldiphenol [PMID 31945527]; 4-hydroxynon-2-enal [PMID 12419474]; 5-aza-2'-deoxycytidine [PMID 21095227]; Aflatoxin B2 alpha [PMID 30157460]; Arsenic [PMID 25304211]; BKM120 [PMID 36139627]; Copper [PMID 20971185]; Delta(9)-tetrahydrocannabinol [PMID 29691375]; N(alpha)-methyl-L-tryptophan [PMID 31054353]; S-(1,2-dichlorovinyl)-L-cysteine [PMID 35811015]; Selenium [PMID 19244175]; Vitamin E [PMID 19244175]; acrylamide [PMID 28959563, 32763439]; aflatoxin B1 [PMID 30157460]; all-trans-retinoic acid [PMID 21934132]; amosite asbestos [PMID 29626692]; arsenite(3-) [PMID 23974009]; belinostat [PMID 26272509, 27188386]; benzo[a]pyrene [PMID 27901495, 30157460]; benzo[e]pyrene [PMID 30157460]; bis(2-ethylhexyl) phthalate [PMID 31163220]; bisphenol A [PMID 33469997]; butan-1-ol [PMID 29432896]; calcitriol [PMID 26485663].
CDH3 is affected by chloropicrin [PMID 26352163]; crocidolite asbestos [PMID 29626692]; cytarabine [PMID 21198554]; deguelin [PMID 19861542]; dorsomorphin [PMID 27188386]; doxorubicin [PMID 29803840]; entinostat [PMID 26272509, 27188386]; ethanol [PMID 29432896]; folic acid [PMID 17868486]; hexadecanoic acid [PMID 32347412]; hydrogen peroxide [PMID 12419474]; ibuprofen [PMID 17070997]; isobutanol [PMID 29432896]; lead(0) [PMID 28903495]; lipopolysaccharide [PMID 35811015]; mercury dibromide [PMID 26272509, 27188386]; methapyrilene [PMID 30157460]; methylmercury chloride [PMID 29581082]; nickel atom [PMID 25583101]; nickel sulfate [PMID 22714537]; panobinostat [PMID 26272509, 27188386]; phenylmercury acetate [PMID 26272509, 27188386]; rofecoxib [PMID 17070997]; rotenone [PMID 29955902]; silver molecular entity [PMID 29703973].
CDH3 is affected by sodium arsenite [PMID 22714537]; sotorasib [PMID 36139627]; sunitinib [PMID 31533062]; tert-butyl hydroperoxide [PMID 12419474]; trametinib [PMID 36139627]; trichostatin A [PMID 24935251, 26272509, 27188386]; triclosan [PMID 30510588]; valproic acid [PMID 24383497, 24935251, 25979313, 26272509, 27188386].